Organism: Gibberella zeae (strain ATCC MYA-4620 / CBS 123657 / FGSC 9075 / NRRL 31084 / PH-1) (Wheat head blight fungus) (Fusarium graminearum)

Sub-pathway: farnesyl diphosphate from geranyl diphosphate and isopentenyl diphosphate
Step 1 of 1: Farnesyl pyrophosphate synthase ERG20, gene ERG20, UniProt V6RG22, EC 2.5.1.10, 2.5.1.1
  isopentenyl diphosphate + dimethylallyl diphosphate => (2E)-geranyl diphosphate + diphosphate [RHEA:22408] PMID:30874562
  isopentenyl diphosphate + (2E)-geranyl diphosphate => (2E,6E)-farnesyl diphosphate + diphosphate [RHEA:19361] PMID:30874562
  Cofactors: Mg(2+)
  Function: Farnesyl pyrophosphate synthase; part of the second module of ergosterol biosynthesis pathway that includes the middle steps of the pathway (By similarity). ERG20 catalyzes the sequential condensation of isopentenyl pyrophosphate with dimethylallyl pyrophosphate, and then with the resultant geranylpyrophosphate to the ultimate product farnesyl pyrophosphate (By similarity). The second module is carried out in the vacuole and involves the formation of farnesyl diphosphate, which is also an important intermediate in the biosynthesis of ubiquinone, dolichol, heme and prenylated proteins. Activity by the mevalonate kinase ERG12 (FG05912) first converts mevalonate into 5-phosphomevalonate. 5-phosphomevalonate is then further converted to 5-diphosphomevalonate by the phosphomevalonate kinase ERG8 (FG09764). The diphosphomevalonate decarboxylase ERG19 (FG10424) then produces isopentenyl diphosphate. The isopentenyl-diphosphate delta-isomerase IDI1 (FG09722) then catalyzes the 1,3-allylic rearrangement of the homoallylic substrate isopentenyl (IPP) to its highly electrophilic allylic isomer, dimethylallyl diphosphate (DMAPP). Finally the farnesyl diphosphate synthase ERG20 (FG06784) catalyzes the sequential condensation of isopentenyl pyrophosphate with dimethylallyl pyrophosphate, and then with the resultant geranylpyrophosphate to the ultimate product farnesyl pyrophosphate (Probable).
  Evidence for the pathway: curator inference (PMID:30874562)

Pathway: farnesyl diphosphate biosynthesis (isoprenoid biosynthesis) in Gibberella zeae (strain ATCC MYA-4620 / CBS 123657 / FGSC 9075 / NRRL 31084 / PH-1) (Wheat head blight fungus) (Fusarium graminearum).
